Relations of Homo sapiens methyl (indol-3-yl)acetate in HumanCyc, through Pathway Commons
The pairs below are inferred automatically from reactions and complexes. Any citations are for those, not for the pair itself.

methyl (indol-3-yl)acetate is used to produce indole-3-acetate; methanol.